Pathway figure: Ubiquitination and SUMOylation in plants
Paper: Protein Post-Translational Modifications in Plant Abiotic Stress Responses. Gengmi Li, et al. Plants (Basel). 2026 Jan;15(1). PMC12787556, F1

Caption: Ubiquitination and SUMOylation in plants. (A) Ubiquitination regulation pathway; (B) SUMOylation regulation pathway
